Data on one enzyme class from the literature (BRENDA) (part 4 of 5)
Reaction: citrate = cis-aconitate + H2O
Substrates and products in Saccharomycopsis lipolytica: alpha-methyl-cis-aconitate -> alpha-methylisocitrate [Schloss 1984]; cis-aconitate + H2O <=> citrate [Schloss 1984]; citrate -> isocitrate [Schloss 1984]; isocitrate -> citrate [Schloss 1984]; threo-D-alpha-methylisocitrate -> ? [Schloss 1984]
Inhibitors (-) in Saccharomycopsis lipolytica: 1,10-phenanthroline [Treton 1978]; adipate [Treton 1978]; fluoroacetate [Treton 1978]; Maleate [Treton 1978]; Quinaldic acid [Treton 1978]
KM in Saccharomycopsis lipolytica: pH-dependence of kinetic parameters [Schloss 1984]; 0.018 mM for cis-aconitate [Schloss 1984]; 0.045 mM for isocitrate [Schloss 1984]; 0.158 mM for 2-methyl cis-aconitate [Schloss 1984]; 0.268 mM for methylisocitrate [Schloss 1984]
pH optimum in Saccharomycopsis lipolytica: 7.2-7.8 [Treton 1978]
pH range in Saccharomycopsis lipolytica: 5.5-9.2 (about 35% of maximal activity at pH 5.5 and pH 9.2) [Treton 1978]
Substrates and products in Drosophila melanogaster: cis-aconitate + H2O -> isocitrate [Lind 2006]; isoform IRP-1A binds in vitro both Drosophila ferritin iron-responsive element and human ferritin iron-responsive element in the presence of a reducing agent [Lind 2006]
Metals and ions in Drosophila melanogaster: [4Fe-4S] center (acon harbors a single unligated iron atom in its [4Fe-4S], enzyme is in this respect unique in mitochondria) [Esposito 2013]
Function in Drosophila melanogaster: malfunction (aconitase down-regulation suppresses pink1 mutant phenotypes. In contrast to partial loss of aconitase that rescues mitochondrial defects in pink1 mutants, overexpression of aconitase in transgenic mice causes mitochondrial morphological defects and swelling of mitochondria in dopaminergic neurons) [Esposito 2013]
Localisation in Drosophila melanogaster: soluble [Lind 2006]; mitochondrion [Esposito 2013]
Variants in Drosophila melanogaster: isoform IRP-1A specific overexpression in muscle results in pre-adult lethality [Lind 2006]; C459S (catalytically inactive mutant without its [4Fe-4S]-cluster. Mitochondrial morphological defects as a consequence of acon inactivation depend on its [4Fe-4S] cluster) [Esposito 2013]; S677A (catalytically inactive mutant) [Esposito 2013]
Subunits in Drosophila melanogaster: x * 100000, SDS-PAGE [Lind 2006]
Molecular weight in Drosophila melanogaster: 100000 Da (x * 100000, SDS-PAGE) [Lind 2006]
Cloning in Drosophila melanogaster: overexpression in Escherichia coli, His-tag [Lind 2006]
Purification in Drosophila melanogaster: recombinant protein [Lind 2006]
Natural substrates and products in Cucurbita sp.: additional information; comment, then products: enzyme is involved in the glyoxylate cycle (not stated) [De Bellis 1993]
Substrates and products in Cucurbita sp.: enzyme is involved in the glyoxylate cycle; products: (not stated) [De Bellis 1993]
Inhibitors (-) in Cucurbita sp.: Fluorocitrate competitive [De Bellis 1993]
Localisation in Cucurbita sp.: glyoxysome very low activity [De Bellis 1993]
Source tissue in Cucurbita sp.: cotyledon etiolated [De Bellis 1993]
Subunits in Cucurbita sp.: monomer 1 * 89000, isoenzyme Aco I and Aco II, SDS-PAGE [De Bellis 1993]
Molecular weight in Cucurbita sp.: 89000 1 * 89000, isoenzyme Aco I and Aco II, SDS-PAGE [De Bellis 1993]; 100000 isoenzyme Aco I and Aco II, gel filtration [De Bellis 1993]
Stability in Cucurbita sp.: freezing and thawing inactivates aconitase in absence of glycerol or sucrose [De Bellis 1993]
Storage in Cucurbita sp.: -20°C, 25% w/v glycerol, stable for several weeks [De Bellis 1993]
Purification in Cucurbita sp.: isoenzymes Aco I and Aco II [De Bellis 1993]
Organism in Cucurbita sp.: 3 isoforms: Aco I, Aco II and Aco III [De Bellis 1993]
Specific activity (µmol/min/mg) in Cucurbita sp.: 2.126 isoenzyme Aco II [De Bellis 1993]; 2.214 isoenzyme Aco I [De Bellis 1993]
Inhibitors (-) in Crassostrea virginica: Cd2+ (exposure of isolated mitochondria to 0.05 mM Cd2+ results in 20-25% inhibition of mitochondrial aconitase activity. Exposure of whole oysters to Cd2+ for 3-6 weeks has no effect on aconitase activity) [Sanni 2008]; ADP (inhibition at levels well above its physiological concentration) [Cherkasov 2007]; ATP [Cherkasov 2007]; Cd2+ (inactivation of enzyme, particularly at elevated temperature) [Cherkasov 2007]; GDP (inhibition at levels well above its physiological concentration) [Cherkasov 2007]
IC50 in Crassostrea virginica: 1.93 mM for ATP (20°C) [Cherkasov 2007]; 3.04 mM for ATP (30°C) [Cherkasov 2007]; 3.04 mM for GDP (30°C) [Cherkasov 2007]; 5.63 mM for ADP (20°C) [Cherkasov 2007]; 6.53 mM for GDP (20°C) [Cherkasov 2007]; 6.88 mM for ADP (30°C) [Cherkasov 2007]
Localisation in Crassostrea virginica: mitochondrion (acclimation at 28°C results in strong decrease in enzyme mRNA and activity as well as in LON protease mRNA and activity) [Sanni 2008]; mitochondrion [Cherkasov 2007]
Application in Crassostrea virginica: environmental protection (use of enzyme as biomarker of oxidative damage. Exposure of oysters to Cd2+ results in elevated production of reactive oxygen species and enzyme inhibition, which is particualrly pronounced at elevated temperature) [Cherkasov 2007]
Substrates and products in Acer pseudoplatanus: cis-aconitate + H2O <=> citrate [Brouquisse 1987]; citrate <=> isocitrate [Brouquisse 1987]; isocitrate <=> citrate [Brouquisse 1987]
Inhibitors (-) in Acer pseudoplatanus: Fluorocitrate [Brouquisse 1987]
KM in Acer pseudoplatanus: 0.03 mM for cis-aconitate (mitochondrial enzyme) [Brouquisse 1987]; 0.036 mM for cis-aconitate [Brouquisse 1987]; 0.12 mM for citrate (mitochondrial enzyme) [Brouquisse 1987]; 0.13 mM for citrate [Brouquisse 1987]
Localisation in Acer pseudoplatanus: cytosol [Brouquisse 1987]; mitochondrion [Brouquisse 1987]; protoplast [Brouquisse 1987]
pH optimum in Acer pseudoplatanus: 7.1 (mitochondrial isoenzyme) [Brouquisse 1987]
Purification in Acer pseudoplatanus: partial [Brouquisse 1987]
Natural substrates and products in Streptomyces viridochromogenes: inactivation of the tricarboxylic acid cycle aconitase gene impairs the morphological and physiological differentiation of Streptomyces viridochromogenes Tue949, which produces the herbicide phosphinothricin tripeptide [Muschko 2002]; apo-AcnA is an RNA binding protein as shown in gel shift assays [Michta 2012]
Function in Streptomyces viridochromogenes: malfunction (mutant shows severe defects in morphology and physiology, as is unable to form any aerial mycelium, spores or phosphinothricin tripeptide) [Michta 2012]; physiological function (a comparative proteomic approach with the wild-type and the AcnA mutant strain under oxidative stress conditions identifies up to 90 differentially expressed proteins in both strains. Some of the respective target mRNAs show the presence of iron responsive element motifs. Aconitase controls translation elongation factor Tu expression upon oxidative stress and may be directly involved in regulation upon oxidative stress) [Michta 2014]
Source tissue in Streptomyces viridochromogenes: cell suspension culture (two prominent maxima of enzyme activity are measured: the first maximum is found at an early stage of growth, the second lower maximum is detected at the beginning of the expression of the phosphinothricin tripeptide-specific biosynthetic phsA, implying the onset of secondary metabolism) [Muschko 2002]
Variants in Streptomyces viridochromogenes: C538A (mutation of cysteine residue involved in the coordination of the [4Fe-4S] cluster, mutant shows no catalytic activity. Mutant displays a lower affinity for the IRE sequence than the wild-type aconitase as shown in gel shift assays) [Michta 2012]; DELTA125-129 (mutant shows lower activity compared to wild-type) [Michta 2012]; R763E/Q767E (mutant shows no enzymatic activity, mutant does not bind at all to IRE-like structure as shown in gel shift assays) [Michta 2012]
Cloning in Streptomyces viridochromogenes: expressed in Escherichia coli [Michta 2012]
Natural substrates and products in Paracoccidioides brasiliensis: citrate -> cis-aconitate + H2O [Brito 2011]
Function in Paracoccidioides brasiliensis: metabolism (ACO is an enzyme that catalyzes the isomerization of citrate to isocitrate in both the Krebs cycle and the glyoxylate cycle) [Brito 2011]
Expression in Paracoccidioides brasiliensis: up-regulated (acetate and ethanol as sole carbon sources and in high iron conditions induce the enzyme) [Brito 2011]
Subunits in Paracoccidioides brasiliensis: x * 80000, recombinant enzyme, SDS-PAGE, x * 85700, sequence calculation [Brito 2011]; peptide mapping and proteomic analysis, overview [Brito 2011]
Molecular weight in Paracoccidioides brasiliensis: 80000 Da (x * 80000, recombinant enzyme, SDS-PAGE, x * 85700, sequence calculation) [Brito 2011]; 85700 Da (x * 80000, recombinant enzyme, SDS-PAGE, x * 85700, sequence calculation) [Brito 2011]
pI in Paracoccidioides brasiliensis: 7.52 (recombinant isozyme 1, isoelectric focusing) [Brito 2011]; 7.65 (recombinant isozyme 2, isoelectric focusing) [Brito 2011]; 7.79 (recombinant isozyme 3, isoelectric focusing) [Brito 2011]
Cloning in Paracoccidioides brasiliensis: gene Pbaco, quantitative real-time RT-PCR expression analysis, recombinant expression in Saccharomyces cerevisiae, ACO is present in the extracellular fluid, cell wall enriched fraction, mitochondria, cytosol and peroxisomes of yeast cells [Brito 2011]
Substrates and products in Mycobacterium tuberculosis: isocitrate -> cis-aconitate + H2O [Banerjee 2007]; in addition to aconitase activity, enzyme binds with high specificity to iron-responsive element-like RNA sequences. Iron is required for aconitase activity, but inhibits the RNA-binding activity, the two activities are mutually exclusive [Banerjee 2007]
Metals and ions in Mycobacterium tuberculosis: Iron (iron is required for aconitase activity, but inhibits the RNA-binding activity, the two activities are mutually exclusive) [Banerjee 2007]
KM in Mycobacterium tuberculosis: 0.56 mM for isocitrate (pH 8.0, 25°C) [Banerjee 2007]
Specific activity in Mycobacterium tuberculosis: 118 µmol/min/mg (pH 8.0, 25°C) [Banerjee 2007]
Subunits in Mycobacterium tuberculosis: monomer (1 * 102000, SDS-PAGE) [Banerjee 2007]
Molecular weight in Mycobacterium tuberculosis: 100000 Da (gel filtration) [Banerjee 2007]; 102000 Da (1 * 102000, SDS-PAGE) [Banerjee 2007]
pH optimum in Mycobacterium tuberculosis: 8 [Banerjee 2007]
pH range in Mycobacterium tuberculosis: 7-10 [Banerjee 2007]
Inhibitors (-) in Citrus clementina: citramalate (a competitive inhibitor of aconitase activity; a competitive inhibitor of aconitase activity; a competitive inhibitor of aconitase activity) [Terol 2010]
Source tissue in Citrus clementina: fruit (aconitase isozyme expression profile during fruit development, overview) [Terol 2010]
Subunits in Citrus clementina: Aco1 domain structure, comparison to Aco3 and Aco2 and to enzymes from Arabidopsis thaliana, overview [Terol 2010]; Aco2 domain structure, comparison to Aco1 and Aco3 and to enzymes from Arabidopsis thaliana, overview [Terol 2010]; Aco3 domain structure, comparison to Aco1 and Aco2 and to enzymes from Arabidopsis thaliana, overview [Terol 2010]
Cloning in Citrus clementina: gene Ccaco1, DNA and amino acid sequence determination, sequence comparisons and phylogenetic analysis [Terol 2010]; gene Ccaco2, DNA and amino acid sequence determination, sequence comparisons and phylogenetic analysis [Terol 2010]
Substrates and products in Arabidopsis thaliana: additionally to catalytic activity, enzyme is able to bind specifically the 5 UTP of the Arabidopsis chloroplastic CuZn superoxide dismutase 2 mRNA. Enzyme does not bind an iron responsive element of the human ferritin gene [Moeder 2007]
Function in Arabidopsis thaliana: physiological function (the Aco3 mutant shows delayed early seedling growth, altered assimilation of [14C]acetate feeding and elevated citrate levels, which are nearly 4fold greater than in wild-type, or isoforms Aco1 or Aco2 mutants) [Hooks 2014]
Localisation in Arabidopsis thaliana: cytosol (isoforms Aco1, Aco2, Aco3. Cytosolic aconitase is not converted into an iron-responsive element and does not regulate iron homeostasis) [Arnaud 2007]; cytosol (more than 90% of ACO3 activity is cytosolic. An iron-sulfur centre assembly mutant atm3-1 shows reduced cytosolic ACO activity) [Hooks 2014]
Source tissue in Arabidopsis thaliana: seedling (expression is transiently induced during germination) [Hooks 2014]
Variants in Arabidopsis thaliana: loss-of-fucntion mutants of isoforms Aco1, Aco2, Aco3. Plants with mutations aco1 or aco3 show a clear decrease in cytosolic aconitase activity. None of the mutants is affected in respect of the accumulation of the ferritin transcript or protein response to iron excess [Arnaud 2007]; enzyme knock-out plants have significantly less chlorosis after treatment with the superoxide-generating compound paraquat, show delayed induction of the antioxidant gene GST1 and inceased levels of chloroplastic CuZn superoxide dismutase 2 mRNA [Moeder 2007]
Substrates and products in Plasmodium falciparum: cis-aconitate + H2O -> isocitrate [Hodges 2005]
KM in Plasmodium falciparum: 0.0035 mM for cis-aconitate (pH 7.4) [Hodges 2005]
kcat in Plasmodium falciparum: 3.3 s-1 for cis-aconitate (pH 7.4) [Hodges 2005]
Localisation in Plasmodium falciparum: cytosol [Hodges 2005]; mitochondrion [Hodges 2005]; vacuole (food) [Hodges 2005]
Substrates and products in Sinorhizobium meliloti: isocitrate -> cis-aconitate + H2O [Koziol 2009]
Activators (+) in Sinorhizobium meliloti: Fe4-S4 cluster (active enzyme contains an iron-sulfur cluster) [Koziol 2009]
Function in Sinorhizobium meliloti: malfunction (acnA mutants grow very poorly, have secondary mutations, and are quickly outgrown by pseudorevertants. The acnA gene is stably interrupted in a citrate synthase (gltA) null background, indicating that the intracellular accumulation of citrate may be deleterious for survival. No aconitase activity is detected in this mutant. To uncover a function of AcnA beyond its catalytic role in the tricarboxylic acid cycle pathway, the citrate synthase/aconitase (acnA) double mutant is compared with the citrate synthase single mutant. No differences are found) [Koziol 2009]
pH optimum in Sinorhizobium meliloti: 7.4 (assay at) [Koziol 2009]
Cloning in Sinorhizobium meliloti: expressed in Escherichia coli as a His-tagged fusion protein [Koziol 2009]
Purification in Sinorhizobium meliloti: using Ni-NTA chromatography [Koziol 2009]
Inhibitors (-) in Citrus limon: citramalate (an endogenous compound of fruit pulp, is a competitive endogenous inhibitor of citrus aconitase, it significantly increases citrate content and reduces the mitochondrial isozyme activity, while slightly inducing its protein level) [Degu 2011]; Oxalomalate (significantly increases citrate content and reduces the enzyme's activity, while slightly inducing its protein level. Specific activities of amino acid-metabolizing enzymes are induced in oxalomalate-treated callus cells, overview) [Degu 2011]
Function in Citrus limon: physiological function (the increase in citrate, caused by aconitase inhibition, induces amino acid synthesis and the gamma-aminobutyrate shunt, in accordance with the suggested fate of citrate during the acid decline stage in citrus fruit) [Degu 2011]
Expression in Citrus limon: up-regulated (citramalate significantly increases citrate content and reduces the mitochondrial isozyme activity, while slightly inducing its protein level, oxalomalate also slightly upregulates the enzyme) [Degu 2011]
Localisation in Citrus limon: cytosol (soluble isozyme) [Degu 2011]; mitochondrion (mitochondrial isozyme) [Degu 2011]
Source tissue in Citrus limon: callus (from fruit juice cells) [Degu 2011]; fruit [Degu 2011]
Substrates and products in Oryctolagus cuniculus: cis-aconitate + H2O <=> citrate [Pickworth Glusker 1971]; citrate <=> cis-aconitate + H2O [Pickworth Glusker 1971]; isocitrate <=> cis-aconitate + H2O [Pickworth Glusker 1971]
KM in Oryctolagus cuniculus: 0.009 mM for cis-aconitate [Pickworth Glusker 1971]; 0.32 mM for isocitrate [Pickworth Glusker 1971]; 0.9 mM for citrate [Pickworth Glusker 1971]
Source tissue in Oryctolagus cuniculus: liver [Pickworth Glusker 1971]
Substrates and products in Sinapis alba: cis-aconitate + H2O <=> citrate [Pickworth Glusker 1971]; citrate <=> cis-aconitate + H2O [Pickworth Glusker 1971]; isocitrate <=> cis-aconitate + H2O [Pickworth Glusker 1971]
KM in Sinapis alba: 0.1 mM for cis-aconitate [Pickworth Glusker 1971]; 0.15 mM for isocitrate [Pickworth Glusker 1971]; 4-4.4 mM for citrate [Pickworth Glusker 1971]
pH optimum in Sinapis alba: 8-8.5 [Pickworth Glusker 1971]
Natural substrates and products in Helicobacter pylori: using electrophoretic mobility shift assays and RNA footprinting it is shown that apo-AcnB binds to the 3'-untranslated region of the pgdA RNA transcript [Austin 2013]
Function in Helicobacter pylori: malfunction (cell wall-modifying enzyme peptidoglycan deacetylase, PgdA expression is significantly decreased in an acnB mutant. Mutant strain is more susceptible to lysozyme-mediated killing and is attenuated in its ability to colonize mice) [Austin 2013]; physiological function (apo-AcnB is able to bind to RNA transcripts of hpn encoding a nickel-sequestering protein, ahpC encoding alkyl hydroperoxide reductase, and flgR encoding flagellum response regulator. Compared to the wild-type, the AcnB mutant strain has decreased activities of the nickel-containing enzymes urease and hydrogenase, and lower total nickel levels within the cells. Binding of apo-AcnB to the hpn 5' untranslated region may inhibit the expression of Hpn. AcnB mutant cells display oxidative-stress-sensitive phenotypes and have a lesser motility ability than the wild-type strain) [Austin 2015]
Cloning in Helicobacter pylori: expressed in Escherichia coli [Austin 2013]
Natural substrates and products in Trypanosoma brucei: the enzyme does not take part in the mitochondrial Krebs cycle but may have a yet unknown function in the cytoplasm of the parasite [Saas 2000]
Substrates and products in Trypanosoma brucei: isocitrate -> ? [Saas 2000]
KM in Trypanosoma brucei: 3 mM for isocitrate (recombinant enzyme) [Saas 2000]
Localisation in Trypanosoma brucei: cytoplasm [Saas 2000]; mitochondrion [Saas 2000]
Cloning in Trypanosoma brucei: expression in Escherichia coli [Saas 2000]
Metals and ions in Caenorhabditis elegans: Iron (activity is posttranslationally regulated by iron) [Gourley 2003]
Localisation in Caenorhabditis elegans: cytosol [Gourley 2003]
Source tissue in Caenorhabditis elegans: hypodermis [Gourley 2003]; intestine [Gourley 2003]
Cloning in Caenorhabditis elegans: expression in HEK 293 cells [Gourley 2003]
Function in Schizosaccharomyces pombe: physiological function (the gene encodes a fusion protein between aconitase and a putative mitochondrial ribosomal protein bL21. The viability defect of an Aco2 mutation is complemented not by the aconitase domain but by the bL21 domain, which enables mitochondrial translation) [Jung 2015]
Localisation in Schizosaccharomyces pombe: cytosol (bL21-fused Aco2 protein resides in mitochondria as well as in the cytosol and the nucleus) [Jung 2015]; mitochondrion (bL21-fused Aco2 protein resides in mitochondria as well as in the cytosol and the nucleus) [Jung 2015]; nucleus (bL21-fused Aco2 protein resides in mitochondria as well as in the cytosol and the nucleus) [Jung 2015]
Natural substrates and products in Glycine max: C1 aconitase is constitutive of the glyoxylate cycle. In addition, the same isoform is found to be active during pathogenic attack as well, hypocotyls. It might by assumed that in such a case the glyoxylate cycle is reinitiated as a part of a carbon reallocation system feeding on the diseased tissue cellular components [Cots 1999]
Substrates and products in Glycine max: isocitrate <=> cis-aconitate + H2O [Pickworth Glusker 1971]
KM in Glycine max: 0.58 mM for isocitrate [Pickworth Glusker 1971]
Localisation in Glycine max: cytosol (3 cytosolic aconitases: C1, C2 and C3) [Cots 1999]; mitochondrion (2 mitochondrial aconitases: M1 and M2) [Cots 1999]
Natural substrates and products in Pseudomonas aeruginosa: one or more of the aconitases may contribute to the control of the synthesis of the virulence factor exotoxin A [Somerville 1999]; aconitase is part of a multienzyme complex of the tricarboxylic acid cycle. Individual enzyme activities of fumarase, malate dehydrogenase, citrate synthase, aconitase and isocitrate dehydrogenase can be used to reconstitute the complex [Mitchell 1996]
Substrates and products in Pseudomonas aeruginosa: isocitrate -> cis-aconitate + H2O [Somerville 1999]; citrate -> cis-aconitate + H2O [Mitchell 1996]
Localisation in Saccharolobus solfataricus: cytosol [Uhrigshardt 2002]
Subunits in Saccharolobus solfataricus: x * 96000, SDS-PAGE [Uhrigshardt 2002]
Molecular weight in Saccharolobus solfataricus: 96000 Da (x * 96000, SDS-PAGE) [Uhrigshardt 2002]
Thermal stability in Saccharolobus solfataricus: 80 °C (1 h, stable under strictly anaerobic conditions) [Uhrigshardt 2002]
Cloning in Saccharolobus solfataricus: expression in Escherichia coli [Uhrigshardt 2002]

Enzyme: EC 4.2.1.3: aconitate hydratase.
Protein in Saccharomycopsis lipolytica: studied in [Schloss 1984, Treton 1978]
Protein in Drosophila melanogaster: Irp-1B (Q9NFX2), Irp-1A (Q9NFX3) (Irp-1B (Q9NFX2): isoforms IRP-1B, the isoform shows aconitase activity, but does not bind to iron-responsive elements; Irp-1A (Q9NFX3): isoforms IRP-1A, the isoform shows aconitase activity, and additionally binds to iron-responsive elements) [Lind 2006]; studied in [Esposito 2013]
Names used in Drosophila melanogaster: acon [Esposito 2013]; aconitase [Esposito 2013]
Protein in Cucurbita sp.: studied in [De Bellis 1993]
Protein in Crassostrea virginica: studied in [Sanni 2008, Cherkasov 2007]
Protein in Acer pseudoplatanus: studied in [Brouquisse 1987]
Protein in Streptomyces viridochromogenes: strain Tu494 [Muschko 2002]; studied in [Michta 2012]; acnA (Q9RIL1) (under iron-sufficiency conditions, AcnA functions as an enzyme of the tricarboxylic acid cycle, whereas under iron depletion it is a regulator of iron metabolism and oxidative stress response) [Michta 2014]
Names used in Streptomyces viridochromogenes: AcnA [Michta 2012]; aconitase [Michta 2012]
Protein in Paracoccidioides brasiliensis: isolate Pb01, gene Pbaco [Brito 2011]
Names used in Paracoccidioides brasiliensis: ACO [Brito 2011]; aconitase [Brito 2011]
Protein in Mycobacterium tuberculosis: bifunctional enzyme with aconitase activity and working as iron-responsive protein. Since iron is required for aconitase activity, but inhibits the RNA-binding activity, the two activities are mutually exclusive [Banerjee 2007]
Protein in Citrus clementina: aco1 (D3GQL0), aco3 (D3GQL1), aco2 (D3GQL2) (aco1 (D3GQL0): isozyme CcAco1; isozyme CcAco1; aco3 (D3GQL1): isozyme CcAco3; isozyme CcAco3; aco2 (D3GQL2): isozyme CcAco2; isozyme CcAco2) [Terol 2010]
Names used in Citrus clementina: Aco1 [Terol 2010]; Aco2 [Terol 2010]; Aco3 [Terol 2010]
Protein in Arabidopsis thaliana: isoforms Aco1, Aco2, Aco3. Cytosolic aconitase is not converted into an iron-responsive element and does not regulate iron homeostasis [Arnaud 2007]; studied in [Moeder 2007]; ACO3 (Q9SIB9) [Hooks 2014]
Protein in Plasmodium falciparum: studied in [Hodges 2005]
Names used in Plasmodium falciparum: iron regulatory-like protein [Hodges 2005]; PfIRPa [Hodges 2005]
Protein in Sinorhizobium meliloti: studied in [Koziol 2009]
Names used in Sinorhizobium meliloti: AcnA [Koziol 2009]; aconitase [Koziol 2009]
Protein in Citrus limon: studied in [Degu 2011]
Protein in Oryctolagus cuniculus: studied in [Pickworth Glusker 1971]
Protein in Sinapis alba: studied in [Pickworth Glusker 1971]
Protein in Helicobacter pylori: studied in [Austin 2013]; A0A2X5AHR8 [Austin 2015]
Names used in Helicobacter pylori: AcnB [Austin 2013, Austin 2015]; aconitase B [Austin 2013]
Protein in Trypanosoma brucei: ACO (Q9NJQ8), ACO (Q9NJQ9) (ACO (Q9NJQ8): 3'-untranslated region; ACO (Q9NJQ8): fragment; ACO (Q9NJQ9): fragment) [Saas 2000]
Protein in Caenorhabditis elegans: aco-1 (Q23500) [Gourley 2003]
Names used in Caenorhabditis elegans: IRP-1 [Gourley 2003]
Protein in Schizosaccharomyces pombe: aco2 (Q9P7D4) (gene encodes a fusion protein between aconitase and a putative mitochondrial ribosomal protein bL21. Two types of aco2+ transcripts are generated, producing both a single aconitase domain protein and the fusion form) [Jung 2015]
Names used in Schizosaccharomyces pombe: Aco2 [Jung 2015]; SPBP4H10.15 [Jung 2015]
Protein in Glycine max: studied in [Pickworth Glusker 1971, Cots 1999]
Protein in Pseudomonas aeruginosa: studied in [Somerville 1999]; mutant PAC514 from strain 8602 [Mitchell 1996]
Protein in Saccharolobus solfataricus: studied in [Uhrigshardt 2002]

References:
[Pickworth Glusker 1971] Pickworth Glusker, J. Aconitase (1971), The Enzymes, 3rd Ed. (Boyer, P. D. , ed. ), 5, 413-439.
[Brouquisse 1987] Brouquisse, R.; Nishimura, M.; Gaillard, J.; Douce, R. Characterization of a cytosolic aconitase in higher plant cells (1987), Plant Physiol., 84, 1402-1407.
[Schloss 1984] Schloss, J.V.; Emptage, M.H.; Cleland, W.W. pH profiles and isotope effects for aconitases from Saccharomycopsis lipolytica, beef heart, and beef liver. alpha-Methyl-cis-aconitate and threo-Ds-alpha-methylisocitrate as substrates (1984), Biochemistry, 23, 4572-4580.
[Treton 1978] Treton, B.; Heslot, H. Etude de quelques proprietes de l'aconitase de la levure Saccharomycopsis lipolytica (1978), Agric. Biol. Chem., 42, 1201-1206.
[De Bellis 1993] De Bellis, L.; Tsugeki, R.; Alpi, A.; Nishimura, M. Purification and characterization of aconitase isoforms from etiolated pumpkin cotyledons (1993), Physiol. Plant., 99, 485-492.
[Somerville 1999] Somerville, G.; Mikoryak, C.A.; Reitzer, L. Physiological characterization of Pseudomonas aeruginosa during exotoxin A synthesis: glutamate, iron limitation, and aconitase activity (1999), J. Bacteriol., 181, 1072-1078.
[Muschko 2002] Muschko, K.; Kienzlen, G.; Fiedler, H.P.; Wohlleben, W.; Schwartz, D. Tricarboxylic acid cycle aconitase activity during the life cycle of Streptomyces viridochromogenesTu494 (2002), Arch. Microbiol., 178, 499-505.
[Uhrigshardt 2002] Uhrigshardt, H.; Zoske, S.; Anemuller, S. Sulfolobus aconitase, a regulator of iron metabolism? (2002), Biochem. Soc. Trans., 30, 685-687.
[Saas 2000] Saas, J.; Ziegelbauer, K.; von Haeseler, A.; Fast, B.; Boshart, M. A developmentally regulated aconitase related to iron-regulatory protein-1 is localized in the cytoplasm and in the mitochondrion of Trypanosoma brucei (2000), J. Biol. Chem., 275, 2745-2755.
[Gourley 2003] Gourley, B.L.; Parker, S.B.; Jones, B.J.; Zumbrennen, K.B.; Leibold, E.A. Cytosolic aconitase and ferritin are regulated by iron in Caenorhabditis elegans (2003), J. Biol. Chem., 278, 3227-3234.
[Cots 1999] Cots, J.; Widmer, F. Germination, senescence and pathogenic attack in soybean (Glycine max. L.): identification of the cytosolic aconitase participating in the glyoxylate cycle (1999), Plant Sci., 149, 95-104.
[Mitchell 1996] Mitchell, C.G. Identification of a multienzyme complex of the tricarboxylic acid cycle enzymes containing citrate synthase isoenzymes from pseudomonas aeruginosa (1996), Biochem. J., 313, 769-774.
[Hodges 2005] Hodges, M.; Yikilmaz, E.; Patterson, G.; Kasvosve, I.; Rouault, T.A.; Gordeuk, V.R.; Loyevsky, M. An iron regulatory-like protein expressed in Plasmodium falciparum displays aconitase activity (2005), Mol. Biochem. Parasitol., 143, 29-38.
[Arnaud 2007] Arnaud, N.; Ravet, K.; Borlotti, A.; Touraine, B.; Boucherez, J.; Fizames, C.; Briat, J.F.; Cellier, F.; Gaymard, F. The iron-responsive element (IRE)/iron-regulatory protein 1 (IRP1)-cytosolic aconitase iron-regulatory switch does not operate in plants (2007), Biochem. J., 405, 523-531.
[Sanni 2008] Sanni, B.; Williams, K.; Sokolov, E.P.; Sokolova, I.M. Effects of acclimation temperature and cadmium exposure on mitochondrial aconitase and LON protease from a model marine ectotherm, Crassostrea virginica (2008), Comp. Biochem. Physiol. C, 147, 101-112.
[Banerjee 2007] Banerjee, S.; Nandyala, A.K.; Raviprasad, P.; Ahmed, N.; Hasnain, S.E. Iron-dependent RNA-binding activity of Mycobacterium tuberculosis aconitase (2007), J. Bacteriol., 189, 4046-4052.
[Lind 2006] Lind, M.I.; Missirlis, F.; Melefors, O.; Uhrigshardt, H.; Kirby, K.; Phillips, J.P.; Soederhaell, K.; Rouault, T.A. Of two cytosolic aconitases expressed in Drosophila, only one functions as an iron-regulatory protein (2006), J. Biol. Chem., 281, 18707-18714.
[Cherkasov 2007] Cherkasov, A.A.; Overton, R.A.; Sokolov, E.P.; Sokolova, I.M. Temperature-dependent effects of cadmium and purine nucleotides on mitochondrial aconitase from a marine ectotherm, Crassostrea virginica: a role of temperature in oxidative stress and allosteric enzyme regulation (2007), J. Exp. Biol., 210, 46-55.
[Moeder 2007] Moeder, W.; Del Pozo, O.; Navarre, D.A.; Martin, G.B.; Klessig, D.F. Aconitase plays a role in regulating resistance to oxidative stress and cell death in Arabidopsis and Nicotiana benthamiana (2007), Plant Mol. Biol., 63, 273-287.
[Koziol 2009] Koziol, U.; Hannibal, L.; Rodriguez, M.C.; Fabiano, E.; Kahn, M.L.; Noya, F. Deletion of citrate synthase restores growth of Sinorhizobium meliloti 1021 aconitase mutants (2009), J. Bacteriol., 191, 7581-7586.
[Terol 2010] Terol, J.; Soler, G.; Talon, M.; Cercos, M. The aconitate hydratase family from Citrus (2010), BMC Plant Biol., 10, 222.
[Brito 2011] Brito, W.d.e..A.; Rezende, T.C.; Parente, A.F.; Ricart, C.A.; Sousa, M.V.; Bao, S.N.; Soares, C.M. Identification, characterization and regulation studies of the aconitase of Paracoccidioides brasiliensis (2011), Fungal Biol., 115, 697-707.
[Degu 2011] Degu, A.; Hatew, B.; Nunes-Nesi, A.; Shlizerman, L.; Zur, N.; Katz, E.; Fernie, A.R.; Blumwald, E.; Sadka, A. Inhibition of aconitase in Citrus fruit callus results in a metabolic shift towards amino acid biosynthesis (2011), Planta, 234, 501-513.
[Michta 2012] Michta, E.; Schad, K.; Blin, K.; Ort-Winklbauer, R.; Roettig, M.; Kohlbacher, O.; Wohlleben, W.; Schinko, E.; Mast, Y. The bifunctional role of aconitase in Streptomyces viridochromogenes Tue494 (2012), Environ. Microbiol., 14, 3203-3219.
[Austin 2013] Austin, C.M.; Maier, R.J. Aconitase-mediated posttranscriptional regulation of Helicobacter pylori peptidoglycan deacetylase (2013), J. Bacteriol., 195, 5316-5322.
[Esposito 2013] Esposito, G.; Vos, M.; Vilain, S.; Swerts, J.; De Sousa Valadas, J.; Van Meensel, S.; Schaap, O.; Verstreken, P. Aconitase causes iron toxicity in Drosophila pink1 mutants (2013), PLoS Genet., 9, e1003478.
[Hooks 2014] Hooks, M.A.; Allwood, J.W.; Harrison, J.K.; Kopka, J.; Erban, A.; Goodacre, R.; Balk, J. Selective induction and subcellular distribution of ACONITASE 3 reveal the importance of cytosolic citrate metabolism during lipid mobilization in Arabidopsis (2014), Biochem. J., 463, 309-317 .
[Jung 2015] Jung, S.J.; Seo, Y.; Lee, K.C.; Lee, D.; Roe, J.H. Essential function of Aco2, a fusion protein of aconitase and mitochondrial ribosomal protein bL21, in mitochondrial translation in fission yeast (2015), FEBS Lett., 589, 822-828 .
[Austin 2015] Austin, C.M.; Wang, G.; Maier, R.J. Aconitase functions as a pleiotropic posttranscriptional regulator in Helicobacter pylori (2015), J. Bacteriol., 197, 3076-3086 .
[Michta 2014] Michta, E.; Ding, W.; Zhu, S.; Blin, K.; Ruan, H.; Wang, R.; Wohlleben, W.; Mast, Y. Proteomic approach to reveal the regulatory function of aconitase AcnA in oxidative stress response in the antibiotic producer Streptomyces viridochromogenes Tue494 (2014), PLoS ONE, 9, e87905 .